Regulator: SOCS1 (suppressor of cytokine signaling 1)
Species: Homo sapiens
Database: CollecTRI2
Regulator class: other regulator or complex
Content: signed links from curated resources and from text mining of abstracts (ExTRI2); counts in brackets are statements of an increase or a decrease

Repressed targets (1):
- STAT1 (signal transducer and activator of transcription 1): SIGNOR (0 up, 3 down); PMID 16628196
